MNXR133834: alcohol dehydrogenase

Reaction: NADH + 3-phenylpropanal + H(+) = 3-Phenyl-1-propanol + NAD(+)
Mass and charge balanced.
Compounds:
- NADH (MNXM10; chebi:57945), C21H27N7O14P2, charge -2, SMILES NC(=O)C1=CN([C@@H]2O[C@H](COP(=O)([O-])OP(=O)([O-])OC[C@H]3O[C@@H](N4C=NC5=C4N=CN=C5N)[C@H](O)[C@@H]3O)[C@@H](O)[C@H]2O)C=CC1
- 3-phenylpropanal (MNXM117611; chebi:39940), C9H10O, charge 0, SMILES O=CCCC1=CC=CC=C1
- H(+) (MNXM1; mnx:PROTON), H, charge 1, SMILES [H+]
- 3-Phenyl-1-propanol (MNXM117609; chebi:88817), C9H12O, charge 0, SMILES OCCCC1=CC=CC=C1
- NAD(+) (MNXM8; chebi:57540), C21H26N7O14P2, charge -1, SMILES NC(=O)C1=CC=C[N+]([C@@H]2O[C@H](COP(=O)([O-])OP(=O)([O-])OC[C@H]3O[C@@H](N4C=NC5=C4N=CN=C5N)[C@H](O)[C@@H]3O)[C@@H](O)[C@H]2O)=C1
EC numbers: 1.1.1.1 (alcohol dehydrogenase)

The same reaction in each source database:
- SABIO-RK 9601: NAD+ + 3-Phenyl-1-propanol = NADH + H+ + 3-Phenyl-1-propanone
